Possible Homo sapiens genes, matched automatically to the figure's text: NPR1

Caption: Hormonal signalling pathways regulating BAHD acyltransferase gene expression under biotic and abiotic stresses. The diagram illustrates the hormonal signalling pathways regulating BAHD acyltransferase gene expression under environmental and biotic stresses. ABA Pathway (blue): Osmotic stress triggers ABA accumulation, which binds PYR/PYL/RCAR receptors and inhibits PP2C phosphatases. This releases SnRK2 kinases, enabling phosphorylation of ABF/AREB transcription factors. Activated ABF/AREBs bind ABRE motifs in BAHD promoters, enhancing expression linked to cuticle and suberin biosynthesis. An ABA‐independent branch involving SnRK2 (class I) also activates DRE motifs, mediating drought‐responsive BAHD expression. JA Pathway (green): Wounding or herbivory induces JA biosynthesis, which is converted by JAR1 into the active JA‐Ile form. JA‐Ile, via the SCF^COI1 receptor complex, promotes degradation of JAZ repressors, releasing MYC2/3/4 transcription factors. These bind JA‐responsive elements in BAHD promoters, stimulating phenolic amide synthesis. Negative feedback mechanisms include CYP94B3/C1 hydroxylation and IAR3/ILL6 cleavage of JA conjugates, attenuating JA signalling. SA Pathway (red): Biotrophic pathogen attack elevates SA levels, leading to nuclear translocation of NPR1. NPR1 represses MYC2‐driven JA responses by downregulating JA biosynthesis genes such as CAT2 and ACX2/3. Pathogens counteract this by producing coronatine (COR), a JA mimic, which activates SCF^COI1, leading to JAZ degradation and release of MYC2. MYC2 subsequently induces ANAC transcription factors (ANAC019/055/072), which activate SA‐inactivating enzymes BSMT1 and SAGT1, converting active SA into inactive derivatives
Paper: The BAHD Acyltransferase Gene Family: Evolutionary Dynamics, Biochemical Mechanisms, and Roles in Plant Stress Adaptation. Muhammad Mubashar Zafar, et al. Plant Biotechnol J. 2026 Jun;24(6). PMC13205910, F4
Pathway figure: Hormonal signalling pathways regulating BAHD acyltransferase gene expression under biotic and abiotic stresses
